Pathway figure: The role of chemotherapy and latest emerging target therapies in anaplastic thyroid cancer.
Paper: The role of chemotherapy and latest emerging target therapies in anaplastic thyroid cancer. Nerina Denaro, et al. Onco Targets Ther. 2013;6:1231-1241. PMC3787923, Figure 2
Possible Homo sapiens genes, matched automatically to the figure's text: EGFR, PTEN, MAPK1, MTOR

Caption: Anaplastic thyroid cancer growth pathways.Note: The MAPK/ERK/PTEN pathway is a chain of proteins that communicates a proliferation signal from a receptor on the surface of the cell to the DNA in the nucleus of the cell.Abbreviations: MAP, Mitogen-activated protein; ZO, zonula occludens; MAPK, MAP kinase; mTOR, mammalian target of rapamycin; ERK, extracellular signal-regulated kinase; PI3K, phosphoinositide 3 kinase; RET, rearranged during transfection; EGFR, epidermal growth factor receptor; RAS, rat sarcoma; RAF, rapidly accelerated fibrosarcoma; PIP, phosphatidylinositol phosphate; PTC, papillary thyroid cancer; AKT, alpha serine/threonine-protein kinase; PTEN, phosphatase and tensin homolog; P, phosphate; PCL, phospholipase C.
